Organism: Escherichia coli K-12 MG1655
Source: ECMDB

## Proteins
2',3'-cyclic-nucleotide 2'-phosphodiesterase/3'-nucleotidase (cpdB, b4213, P08331); Cytidine deaminase (cdd, b2143, P0ABF6); Nucleoside permease nupG (nupG, b2964, P0AFF4); Phosphopentomutase (deoB, b4383, P0A6K6); Uridine phosphorylase (udp, b3831, P12758)

## Metabolites
2',3'-Cyclic UMP; 3'-UMP; Ammonium; Cytidine; D-Ribose-5-phosphate; Hydrogen ion; Magnesium; Phosphate; Ribose-1-phosphate; Uracil; Uridine; Water

## Reactions of these enzymes among the pathway's metabolites
1. 3'-UMP + Water => Phosphate + Uridine (PMID 21988831); enzyme: 2',3'-cyclic-nucleotide 2'-phosphodiesterase/3'-nucleotidase (cpdB)
2. Cytidine + Hydrogen Ion + Water => Uridine + Ammonium; enzyme: Cytidine deaminase (cdd)
3. Ribose-1-phosphate => D-Ribose-5-phosphate (PMID 22102590); enzyme: Phosphopentomutase (deoB)

Pathway: Pyrimidine ribonucleosides degradtion (PW002024)